A human disease entry

[Genes]
* (WMS1) ADAMTS10 (ADAM metallopeptidase with thrombospondin type 1 motif 10)
* (WMS2) FBN1 (fibrillin 1)
* (WMS3) LTBP2 (latent transforming growth factor beta binding protein 2)
* (WMS4) ADAMTS17 (ADAM metallopeptidase with thrombospondin type 1 motif 17)

[Pathways]
* Cytoskeleton in muscle cells (hsa04820)
* Integrin signaling (hsa04518)

[Networks]
* Cytoskeleton in muscle cells (nt06539)
* Integrin signaling (nt06548)

The disease described above: Weill-Marchesani syndrome
KEGG disease H00673
Category: Congenital malformation

Weill-Marchesani syndrome (WMS) is a rare connective tissue disorder characterized by short stature, brachydactyly, ectopia lentis and spherophakia. Decreased joint flexibility is one of the features of this syndrome.

[Classification]
* Human diseases in ICD-11 classification > 20 Developmental anomalies > Multiple developmental anomalies or syndromes > LD21  Syndromes with eye anomalies as a major feature
* Pathway-based classification of diseases > Cellular processes > nt06548  Integrin signaling
* Pathway-based classification of diseases > Cellular processes > nt06539  Cytoskeleton in muscle cells

[Cross-references]
* ICD-11: LD21.Y
* MeSH: D056846
* OMIM: 277600 608328 614819 613195

[References]
* Faivre L et al. Clinical homogeneity and genetic heterogeneity in Weill-Marchesani syndrome. Am J Med Genet A 123A:204-7 (2003) doi:10.1002/ajmg.a.20289
* Tsilou E and MacDonald IM. Weill-Marchesani Syndrome GeneReviews (1993)
* Morales J et al. Homozygous mutations in ADAMTS10 and ADAMTS17 cause lenticular myopia, ectopia lentis, glaucoma, spherophakia, and short stature. Am J Hum Genet 85:558-68 (2009) PMID:19836009 [WMS1_4]
* Faivre L et al. In frame fibrillin-1 gene deletion in autosomal dominant Weill-Marchesani syndrome. J Med Genet 40:34-6 (2003) PMID:12525539 [WMS2]
* Haji-Seyed-Javadi R et al. LTBP2 mutations cause Weill-Marchesani and Weill-Marchesani-like syndrome and affect disruptions in the extracellular matrix. Hum Mutat 33:1182-7 (2012) PMID:22539340 [WMS3]
